N-Methyl-3,4-methylenedioxyamphetamine (part 1 of 2)
Mus musculus, Comparative Toxicogenomics Database, MeSH D018817

N-Methyl-3,4-methylenedioxyamphetamine results in increased expression of mRNA:
- Aagab, Abat, Abca2, Abcc12, Abcf2, Abcg4, Abhd1, Abhd4, Abhd8, Abtb1, Acaca, Acads, Acot8, Acox1, Acp2, Acsl1, Acss2, Actb, Actg1, Actl6b, Actr1b, Acvr1b, Acvrl1, Adam17, Adam23, Adam9, Adamts4, Adap1, Add2, Adgrb2, Adgre5, Adgrl3, Adora1, Adprs, Adrm1, Afmid, Agbl4, Aggf1, Ago2, Agt, Ahcy, Ahcyl1, Ahsa1, Akap6, Akt1, Aldh1l1, Aldh2, Aldoa, Alox8, Alyref, Amigo1, Ampd2, Ampd3, Anapc1, Anapc5, Ank2, Ankmy2, Ankrd1, Ankrd13b, Ankrd13d, Ankrd9, Anks1b, Anks3, Ano6, Anxa11, Ap1g1, Ap1s1, Ap2a2, Ap4b1, Apba2, Apbb1, Apbb1ip, Aplp1, Apoa2, Arb2a, Arf5, Arfgap1, Arfgap2, Arglu1, Arhgap1, Arhgap29, Arhgap32, Arhgap42, Arhgap45, Arhgef12, Arhgef7, Arl4c, Arl4d, Arnt, Arpc4, Arrb2, Arrdc3, Arsa, Ash1l, Aspa, Aspscr1, Ass1, Astn1, Atf6, Atf7, Atg2a, Atl3, Atp13a2, Atp1a2, Atp1b2, Atp2b2, Atp5f1d, Atp6v1b2, Atp8a1, Atp9a, Atpaf2, Atxn1l, Atxn7l3, Aup1, Auts2, Aven, Azin1, B3galt1, B3galt2, B4galnt1, B4galt3, Bace1, Bad, Bcan, Bcas3, Bcl2, Bcl7a, Bcl9, Begain, Bicd2, Blcap, Bmp1, Bmp6, Bms1, Borcs5, Brap, Brd4, Bri3bp, Btaf1, Btbd2, Btd, C1qtnf4, C2cd2l, Cables1, Cables2, Cabp1, Cacna1b, Cacna1d, Cacnb3, Cacng2 (PMID 20188158)
- Cacng3, Cacng4, Cadm4, Calm3, Camk1d, Camkv, Camsap1, Ca10, Ca12, Ca7, Cars1, Casp3, Cavin1, Cbarp, Cbl, Cc2d1a, Cc2d1b, Ccdc85a, Ccdc85b, Ccn1, Cd2bp2, Cd80, Cd82, Cdc42bpa, Cdc42ep1, Cdc42se2, Cdh2, Cdh22, Cdh6, Cdk14, Cdk16, Cdk17, Cdk19, Cdk5, Cdk9, Cdkn1a, Celsr2, Cenpm, Cflar, Chd4, Chd8, Chi3l1, Chid1, Chka, Chpf, Chrm2, Chrm4, Chst8, Cideb, Cit, Ckap5, Clasp1, Clasp2, Clcn4, Cldn16, Clip3, Cln3, Cln8, Clptm1, Clstn1, Clstn3, Cmtm4, Cmtr1, Cnih2, Cnih3, Cnp, Cnr1, Copg1, Cops7a, Copz1, Coq6, Coro1a, Coro1c, Coro2b, Coro6, Coro7, Cox17, Cpeb3, Cpne7, Crhr1, Crlf2, Csf1r, Csl, Csnk1d, Cspg4, Ctif, Ctnna1, Ctnnb1, Ctnnd1, Ctr9, Ctsd, Ctsf, Ctsk, Cttn, Cul7, Cwc22, Cwf19l1, Cx3cr1, Cyb5b, Cyp11a1, Cyp2d22, Cyp4f13, Daam2, Dact2, Dapk1, Dapk3, Dazl, Dbn1, Dcaf8, Dck, Dctn1, Dcun1d4, Ddit4, Ddn, Ddx19b, Ddx6, Dedd, Def6, Defa-rs2, Dgat1, Dgcr2, Dgcr8, Dgkz, Dhx57, Dipk1b, Dis3l2, Disp1, Dlgap1, Dlgap3, Dlst, Dmd, Dnah9, Dnajc14, Dnajc3, Dnajc5, Dnajc6, Dnajc8, Dnm1, Dnm2, Dnm3, Dnmt3a, Doc2a, Dock7, Dohh, DP1, Dpf1, Dpp3, Dpp6, Dpy19l3, Dpysl4 (PMID 20188158)
- Drd5, Dtna, Dtx4, Dusp7, Dusp8, Dvl1, Dynll2, Ece2, Edn3, Eef1a2, Eef2, Eef2k, Efcab7, Efhd2, Efl1, Ehhadh, Eif2s3x, Eif4a1, Eif4g1, Eif4g2, Eif5a, Elk3, Elk4, Elmo2, Elmod2, Elovl2, Eml3, Emp1, Enc1, Eno1, Ensa, Entpd1, Epb41l3, Epha5, Ephb3, Ephb6, Epn1, Eps15l1, Erc2, Eri3, Ero1b, Etv5, Evc2, Exoc2, Exog, Eya1, Fa2h, Fabp5, Fam185a, Fam193b, Fam20b, Farsa, Fastk, Fat3, Fbl, Fbln1, Fbrs, Fbxl18, Fbxo21, Fbxo32, Fbxo5, Fbxw5, Fbxw9, Fcgrt, Fgd1, Fgfr1, Fhip1a, Fjx1, Fkbp1a, Fkbp4, Fkbp8, Fktn, Flna, Flot1, Flrt3, Flywch2, Fmnl1, Fndc3a, Fndc4, Foxj3, Foxn2, Foxred1, Frmd8, Fsd1, Fstl4, Fto, Fubp1, Fut9, Fuz, Fzd2, Fzd5, G0s2, Gabarapl1, Gabbr1, Gabpa, Gabrd, Galc, Galk2, Galnt11, Galnt16, Galnt2, Gas7, Gatc, Gcn1, Gcnt2, Gcsh, Gdi1, Get1, Get3, Gfra2, Gigyf1, Gipc1, Git2, Gja4, Glb1, Glb1l, Glrx2, Gm2a, Gmpr, Gna11, Gnai2, Gnao1, Gnaq, Gnb2, Gnl1, Gnl3l, Gnpat, Gnptab, Golph3, Golph3l, Gorasp2, Gosr1, Gosr2, Gp1bb, Gpam, Gpat4, Gpr153, Gpr162, Gpr61, Gprin3, Gpx2, Gramd1a, Gramd1c, Grik4, Grik5, Grin1, Grin2a, Grin2b, Grina, Gripap1 (PMID 20188158)
- Grk6, Grm7, Grpel1, Gsg1l, Gtf2h4, Gtf2i, Gtf3c2, Gtpbp2, Gucy1a1, Gzf1, H1f0, H1f10, H2-T13, H2-DMb2, H2-T22, H2-T23, Hadha, Harbi1, Haus6, Hcn3, Hdac1, Hdlbp, Heatr5b, Helq, Hgs, Zdhhc17, Hipk3, Hk1, Hmbs, Hnrnpa3, Hp1bp3, Hpcal1, Hpcal4, Hrh1, Hrh3, Hspa13, Hspb2, Htr3a, Htr7, Hunk, Hyal2, Hykk, Id4, Ide, Idh1, Idh2, Ids, Ifi30, Ifngr2, Igf2r, Igfbp4, Igfbp5, Ighmbp2, Ikbkg, Il1rap, Il34, Ilf3, Ing4, Inhba, Ino80c, Inpp5b, Inpp5j, Inpp5k, Ints3, Ints5, Ipcef1, Iqgap2, Iqub, Islr2, Itch, Itgb5, Itih5, Itm2c, Itpk1, Itpkb, Itsn1, Itsn2, Ivns1abp, Jak1, Jak2, Jmjd8, Jph3, Jph4, Jup, Kat2a, Kat7, Katnal1, Kbtbd11, Kbtbd4, Kcna2, Kcna3, Kcnab2, Kcnab3, Kcnb1, Kcnc4, Kcnh1, Kcnh5, Kcnh7, Kcnip2, Kcnip3, Kcnj2, Kcnj4, Kcns1, Kcns2, Kcnt1, Kcnu1, Kdelr1, Kdm3b, Kdm4b, Khdrbs1, Kif17, Kif18a, Kif3b, Kif5a, Kif5c, Kifc3, Kiss1, Klf13, Klf8, Klhdc3, Klhl29, Klk6, Kpna1, Kpna3, Kpnb1, Kptn, Krtap5-4, L1cam, L3mbtl2, Larp4b, Lcmt2, Lcor, Ldaf1, Ldb1, Ldhd, Ldlrad4, Lgi3, Lgi4, Lima1, Limch1, Lims2, Lin37, Lin54, Litaf, Lix1, Lmbr1l, Lmtk2, Lmtk3, Loxl3, Lpcat3 (PMID 20188158)
- Lpin1, Lrp1, Lrp8, Lrrc41, Lrrc4b, Lrrtm1, Lrwd1, Lsm14b, Ltbp4, Ltk, Ly6e, Ly6h, Lysmd1, Lztr1, Macrod2, Magi2, Mamld1, Man1a2, Man1b1, Man2a2, Map1lc3a, Map2, Map2k5, Map3k13, Map3k3, Map4, Map6d1, Map7, Mapk14, Mapk3, Mapk8ip1, Mapk8ip2, Mapre2, Mapre3, Mark2, Matn2, Matn4, Mboat7, Mbp, Mchr1, Mcrs1, Mdm4, Med14, Med24, Mef2a, Meg3, Metap1, Mfn2, Slc75a1, Mgat1, Mgat5b, Mgrn1, Miga2, Minar1, Mindy4, Mink1, Mmab, Mmgt1, Mmp15, Mmp28, Mob2, Mok, Morf4l1, Morn5, Mpp2, Mrpl4, Mrps5, Msl3, Msn, Mta1, Mtch1, Psap, Mthfsd, Mtmr3, Mtmr9, Mtss2, Mtx1, Mus81, Mvb12a, Mx2, Mybbp1a, Mybph, Myct1, Mydgf, Myo18a, Myo1e, Myrip, Mysm1, Napg, Nat8l, Ncan, Nceh1, Ncln, Ncoa2, Ndc80, Nedd4, Nek9, Nell1, Neurod2, Nf2, Nfe2l1, Nrf1, Nfic, Nfkbil1, Nfya, Ngb, Ninj1, Nme1, Nop53, Notum, Nova1, Nphp3, Nr1d1, Nr2c2, Nrbp1, Nrip1, Nrros, Nrxn1, Nrxn3, Nsdhl, Nsmf, Nt5c3b, Nt5dc3, Ntm, Nudt9, Numa1, Nup42, Nvl, Oaz1, Oaz2, Oga, Ogfod1, Ogfod2, Opa1, Oplah, Oprl1, Or10p21, Or52n3, Or8d4, Osbp2, Otp, P3h1, Pabpc1, Pak6, Palm, Pank3, Paqr7, Parn, Parp1, Parp6, Pars2, Pcbp1 (PMID 20188158)
- Pcbp4, Pcdh1, Pcdhga12, Pcdhga5, Pced1a, Pcf11, Pcsk6, Pcyox1, Pcyt1a, Pcyt2, Pdcd6ip, Pde10a, Pdgfrb, Pdhx, Pdzd2, Pea15a, Pef1, Peg3, Peli2, Pex2, Pex5, Pfkfb2, Pfkm, Pgap3, Pgbd5, Pgd, Phc1, Phf6, Phgdh, Phyhd1, Pigt, Pik3ip1, Pik3r2, Pim3, Pip4p1, Pisd-ps3, Pitpnm1, Pknox1, Pkp4, Pla2g15, Pla2g6, Plag1, Plcd4, Plcg1, Pld3, Plekha2, Plekhg3, Plekhm2, Plod3, Plvap, Plxdc1, Plxna3, Plxnb2, Plxnd1, Podxl2, Pofut3, Pogk, Poglut1, Pold4, Polr1e, Polr3f, Polr3h, Pomgnt1, Por, Porcn, Pou3f1, Pou3f3, Pou5f2, Ppan, Pphln1, Ppie, Ppil1, Ppme1, Ppp1ca, Ppp1cc, Ppp1r15a, Ppp1r16a, Ppp1r26, Ppp2r1a, Ppp2r3d, Ppp2r5a, Ppp2r5b, Ppp4c, Ppp5c, Ppp6r1, Ppp6r3, Pramel12, Prcp, Prepl, Prex1, Prkab2, Prkaca, Prkcz, Prkg1, Prmt5, Prodh, Prpf4, Prpf6, Prpsap1, Prr12, Prr3, Prr5l, Prrt1, Npepps, Psen1, Psmb10, Psmd13, Pspc1, Pstpip2, Pten, Ptges, Ptk2, Ptpa, Ptpn1, Ptprn, Ptprt, Pxmp4, Pycr1, Pycr3, Pygb, Qsox1, R3hdm2, Rab11fip4, Rab15, Rab42, Rab4b, Rab5b, Rab5c, Rab6b, Rab8a, Rabac1, Rabgef1, Rabl6, Rad23a, Rad23b, Raf1, Rai14, Rap1gap, Rapgef6, Rasa3, Rasal2, Rasgef1b, Rasgrf2, Rasl10b, Rassf2, Rbbp5, Rbfox2, Rbm10, Rbm12b1, Rbm8a (PMID 20188158)
- Rbsn, Rcan2, Rce1, Rdm1, Reep2, Rela, Rell2, Repin1, Retreg2, Rexo1, Rflnb, Rgs4, Rgs5, Rhbdd2, Rhbdl1, Rhob, Rhov, Rian, Rictor, Rims2, Rin1, Ripk3, Ripor1, Ripor2, Rnf10, Rnf121, Rnf141, Rnf185, Rnf213, Rnf25, Rnf38, Rnf4, Rnf40, Rogdi, Rorb, Rph3a, Rpl21, Rpl7l1, Rprd1a, Rps15a, Rps6kb2, Rps6kc1, Rrm1, Rrn3, Rrp7a, Rsrp1, Rtkn, Rtl8a, Rtn3, Rtn4ip1, Rtn4r, Rundc3a, Sall2, Samd14, Samd4, Satb2, Sbf1, Scamp2, Scamp4, Scara3, Scarb1, Scmh1, Scn1a, Scn1b, Scn3b, Scn8a, Scp2, Sdhb, Sec14l1, Sec14l2, Sec22c, Sec24b, Sec24c, Sel1l, Selplg, Sema4d, Sema4f, Sema5a, Sema5b, Septin5, Septin6, Serf2, Setbp1, Setd1a, Sf3b2, Sf3b4, Sfmbt1, Sfpq, Sgk1, Sgsm3, Sh2b1, Sh2d5, Sh3gl1, Sh3gl2, Sh3rf1, Shc2, Shc3, Shc4, Shoc2, Sla2, Slain2, Slc16a1, Slc18a2, Slc1a3, Slc1a4, Slc23a3, Slc24a3, Slc25a1, Slc25a19, Slc25a25, Slc25a26, Slc25a27, Slc25a37, Slc25a38, Slc25a45, Slc27a1, Slc27a4, Slc2a1, Slc2a3, Slc2a8, Slc30a3, Slc35a2, Slc35b4, Slc35e2, Slc36a4, Slc38a3, Slc3a1, Slc52a2, Slc66a1, Slc6a7, Slc6a8, Slc7a8, Slco3a1, Slit1, Slit2, Smad3, Smarca4, Smc1a, Smoc2, Smpd1, Smyd5, Sncb, Snph, Snrnp70, Snrpa, Sntn, Snx11, Snx13, Socs5, Sord (PMID 20188158)
- Sort1, Sox9, Sp2, Spag9, Spart, Spata6, Spats2, Spcs3, Speg, SPIN, Sppl3, Sprn, Sptbn1, Sptbn2, Sptbn4, Srp68, Srpk1, Srprb, Srrt, Srsf1, Srsf5, Srxn1, Ssbp2, Ssbp4, Ssr3, Ssrp1, St3gal3, St3gal5, Stab1, Stac2, Stam2, Stap1, Stat2, Stim2, Stmn4, Stom, Strada, Strip2, Stx16, Stx1b, Stx3, Stx5a, Stx6, Sugp1, Sult4a1, Supt20, Sybu, Sympk, Syne1, Syngr3, Syp, Syt1, Syt11, Syt12, Syt16, Syt3, Syt5, Tab2, Tada3, Taf1, Taf6l, Tango6, Tap2, Tbc1d10a, Tbc1d22a, Tbc1d4, Tbc1d9, Tbc1d9b, Tbccd1, Tbrg1, Tbrg3, Tceanc, Tcf25, Tcn2, Teddm1a, Tfrc, Tgfbr2, Thap12, Thbs3, Thnsl2, Thop1, Thra, Thumpd1, Klf11, Timm17b, Tjp2, Tk2, Tlcd4, Tle3, Tle5, Tmcc2, Slc9d1, Tmed1, Tmed2, Tmed8, Tmem115, Tmem120a, Tmem120b, Tmem121, Tmem125, Tmem132a, Tmem161a, Tmem179, Tmem18, Tmem184b, Tmem19, Tmem198, Tmem229b, Tmem270, Tmem278, Tmem38a, Tmem44, Tmem59l, Tmem63b, Tmem80, Tmem8b, Tmod1, Tmprss7, Tnfrsf1b, Cnot12, Tnmd, Tnpo2, Tollip, Tom1, Tomm34, Tomm40, Top3b, Tor1b, Tpi1, Tpra1, Traf4, Traf7, Trak1, Trak2, Trappc12, Trappc3, Trappc6b, Trappc8, Trappc9, Trim3, Trim37, Trim44, Trim59, Triobp, Trip4, Trmt1, Trpc5, Trpm4, Trpm5, Tsc22d3 (PMID 20188158)
- Tspan4, Tspan5, Tspan7, Tspyl3, Ttc22, Ttc27, Ttc4, Ttl, Ttll11, Ttll7, Ttll8, Ttpal, Ttyh1, Tuba3b, Tubgcp4, Tufm, Tusc2, Twf2, Txn2, Txndc16, Txnip, Txnrd1, Txnrd2, Tyro3, U2af1l4, U2af2, Ube2s, Ube2v1, Ubl4a, Ubp1, Ubr7, Ubtf, Uck1, Ulk1, Unc119b, Unc13c, Ung, Upf1, Uqcc1, Urgcp, Usf1, Usf2, Usp12, Usp20, Usp21, Usp35, Usp38, Usp5, Usp6nl, Vac14, Vamp1, Vamp2, Vapb, Vars2, Vash1, Vcam1, Vcl, Vdac1, Vegfa, Vgll3, Vhl, Vps11, Vps13b, Vps33b, Vps37c, Vps52, Vstm2l, Vtn, Vwa1, Vwc2l, Wbp1, Wbp1l, Wbp2, Wdfy1, Wdr1, Wdr11, Wdr17, Wdr18, Wdr24, Wdr48, Wdr73, Wdr81, Wdr82, Wnt3, Wnt5a, Wscd2, Wwtr1, Xab2, Xpnpep1, Xpnpep3, Xpo7, Xpr1, Yipf2, Yipf3, Yod1, Ypel3, Ywhab, Ywhag, Zbtb46, Zbtb6, Zbtb7a, Zc3h6, Zdhhc14, Zdhhc21, Zdhhc7, Zdhhc8, Zfand2b, Zfp105, Zfp142, Zfp207, Zfp212, Zfp280b, Zfp280c, Zfp286, Zfp287, Zfp316, Zfp324, Zfp385a, Zfp410, Zfp458, Zfp462, Zfp493, Zfp51, Zfp638, Zfp647, Zfp664, Zfp707, Zfp748, Zfp764, Zfp780b, Zfp827, Zfp871, Zfp945, Zftraf1, Znfx1, Zscan2, Zzz3 (PMID 20188158)
- Aatf, Acat3, Ackr1, Acot7, Acp5, Acsf3, Adipoq, Adora2a, Afg3l2, Ager, Aldh3b1, Aldoart1, Alox12, Alox8, Ang2, Ankrd11, Apoc1, Arhgap33, Arhgap9, Atp2b1, mt-Atp6, mt-Atp8, Atxn7l1, Banp, Bard1, Bicc1, Bmp2, Bola2, Brms1, Btbd19, C1rl, C4a, Calml4, Camk1, Camkk2, Capg, Ca14, Ca3, Ccdc136, Ccdc88c, Ccl21a, Ccnq, Cd1d1, Cd247, Cd300c, Cd37, Cd59b, Cd86, Cdc25b, Cdkal1, Cds2, Cdsn, Cebpa, Cend1, Cep152, Cep164, Cfb, Cfh, Chd7, Cidec, Ckmt1, Cntn2, mt-Co3, Cpt1c, Cry2, Ctsz, Cul5, Cyb5r4, Cyp2e1, Cyp4b1, Cyp4f16, Dbp, Dcun1d1, Dnase2a, Dnmt3b, Dpep2, Dpf3, E4f1, Ecsit, Eef1a1, Eeig1, Eif1, Elmo1, Emid1, Endou, Entrep3, Epor, Ess2, Exoc3l, Extl1, F10, F13a1, Fbxl12, Fbxl19, Fcgr3, Fgd4, Fgd5, Flt3l, Foxo3, Frmd4a, Fyco1, Gale, Galt, Ggnbp1, Gli1, Gmip, Gpr137b, Grb10, Gstt2, H2-Aa, H2-K1, H2-Q10, Haus4, Hjurp, Hmcn2, Hmgb1-rs17, Hmgn3, Hmmr, Hps1, Hspg2, Iffo1, Ifi27l2a, Il10ra, Il1rl2, Incenp, Inpp5d, Iqgap3, Irag2, Kcnn4, Kif1a, Kif23, Kif26a, Kifc2, Kmt5c, Kyat1, Laptm5, Lhx6, Lilrb4b, Limk1, Lims1, Lipa, Lrrc27, Lrrc45, Lrrfip1, Lrrk1, Lrrn4cl, Lsp1, Ltc4s, Lxn, Mamstr (PMID 26251327)
- Man1a, Map2k6, Map6, Marchf8, Matr3, Mertk, Mff, Mrgpre, Msln, Myg1, Myh7, Myl6, Myl6b, Myo5a, Naglu, Nav1, Nav3, Ndufa3, Nfix, Nipsnap1, Nln, Nmb, Nrip2, Nrm, Odc1, Odf2, Ogdh, Olfml3, Osbpl3, Pacs1, Pacsin1, Parl, Parp8, Pcdh19, Pck1, Pck2, Pdk1, Pemt, Per1, Per3, Pgm2l1, Pheta1, Pheta2, Phf19, Phf21a, Pi16, Pip5k1a, Pkmyt1, Pld4, Plekhg5, Pnpla2, Pola2, Pole, Ppfia4, Ppfibp1, Ppp1r14b, Prdm5, Prf1, Prrt2, Psg16, Ptprs, Rasd2, Rasgrp2, Rbp4, Rcor2, Retn, Rgs10, Rhod, Rmnd1, Rnmt, Rpap1, Rps2, Rps6kl1, Sap25, Scarf2, Scd1, Scd2, Septin14, Clasrp, Sh3bp1, Sh3glb1, Shox2, Sigirr, Sipa1l1, Slc12a9, Slc39a13, Slc49a3, Snhg12, Snora68, Sorbs2, Sqor, Srp72, Stard9, Stk10, Stx1a, Stxbp2, Susd2, Sv2a, Tacc2, Tef, Tent5b, Thsd1, Tle1, Tle2, Tm9sf1, Tmem219, Tmem97, Tmprss13, Tnnt3, Traf5, Trim11, Trpv4, Tspan17, Ttbk2, Tuba3a, Tubb3, Tvp23a, Ubn1, Ubxn10, Usp4, Vegfd, Wdr62, Zbtb8os, Zcchc4, Zdhhc4, Zfand6, Zfp688, Zfp710, Zfp808 (PMID 26251327)
- Apc, Bdnf, Camk2d, Chrm3, Csnk2a1, Cxxc4, Dusp6, Gabra3, Glrb, Gria2, Gsk3b, Mapk1, Mef2c, Ppm1a, Ppp3r1, Prkacb, Prkcb, Rock2, Rras2, Senp2, Siah1a, Stk3, Taok1, Vipr1 (PMID 19285098)
- Mt1, Mt2 (PMID 15306638)
- Rnd3 (PMID 17196187)

N-Methyl-3,4-methylenedioxyamphetamine results in decreased expression of mRNA:
- Abca6, Abcb7, Abcc8, Abcc9, Abcd2, Abhd17b, Abi3bp, Ablim1, Ablim2, Abr, Acad10, Acad9, Acadsb, Acin1, Acot1, Actr6, Acvr1b, Adam19, Adcy5, Add1, Add3, Adgrf5, Adgrl1, Adra1b, Adsl, Afap1, Aff1, Aff4, Agl, Agt, Agtpbp1, Ahcyl1, Ahdc1, Akap13, Aldob, Alg10, Alkal2, Ambra1, Anapc1, Ank3, Ankhd1, Ankrd13c, Ankrd17, Anxa11, Ap1g1, Ap3m1, Ap5m1, Arfgef1, Arhgap29, Arhgap5, Arhgef6, Arid4a, Arid4b, Arid5b, Arl13a, Arl15, Arl5b, Armc1, Arnt, Art3, Asah2, Asb4, Asb7, Atf2, Atf7ip, Atg16l1, Atg2b, Atp5mc1, Atp6v0a1, Atp6v0a2, Atp8a1, Atp8b1, Atrx, B3galnt2, Qtgal, Bach1, Bag6, Baz1b, Bche, Bcl11a, Bcl3, Bdp1, Bmal1, Bmi1, Bmpr2, Bod1l, Bpnt1, Bpnt2, Bptf, Brwd1, Btaf1, Btbd3, C7, Calcrl, Cald1, Camsap1, Camsap2, Canx, Cap1, Casq1, Cast, Casz1, Cbx4, Cbx5, Cc2d2a, Ccdc137, Ccdc141, Ccdc25, Ccdc47, Ccdc66, Ccndbp1, Ccng2, Cd83, Cd93, Cd99l2, Cdc42bpa, Cdk12, Cdk5rap3, Cdk6, Cdk8, Cdkn1a, Cdkn2aip, Ceacam1, Ceacam2, Celsr1, Cep57, Cep76, Cept1, Cert1, Cflar, Chac1, Champ1, Chd1, Chd6, Chd9, Chrm2, Clasp1, Clasp2, Clec16a, Clip1, Clip4, Clock, Clpb, Cmpk2, Cnnm3, Cnot1, Cnot10, Cnot2, Cnot4, Col6a6 (PMID 26251327)
- Copb2, Cox15, Cpeb4, Cpsf3, Cpsf6, Crebbp, Crebl2, Crem, Crhr2, Crim1, Crk, Crkl, Csnk1g1, Cstf2, Ctnna3, Cul4a, Cul5, Cwf19l2, Cxcl9, Cyb5d1, Cyld, Cyp1b1, D16Ertd472e, Dag1, Dagla, Dcaf1, Dcun1d2, Ddx10, Ddx24, Dennd4c, Dennd5b, Dennd6a, Dgke, Dgkh, Dhdh, Dhrs3, Dhx9, Dlg1, Dmac2l, Dnaja4, Dnajc13, Dnajc27, Dnajc28, Dnajc3, Dnm1l, Dpep1, Dpy19l4, Dsc2, Dsg2, Dst, Dstyk, Dusp5, Dyrk1a, Dyrk2, Ece1, Ednrb, Eea1, Ehmt1, Eif3a, Eif3e, Eif4g3, Eif5, Elac1, Elf2, Elk1, Ell2, Elp3, Eml4, Enpp2, Enpp4, Entpd4, Epb41l2, Epc2, Epha4, Eps8, Erap1, Erbb3, Erbin, Ermp1, Ern1, Esrrb, Etnk1, Evi5, Exoc2, Exoc6b, Exosc9, Extl2, Fam13b, Fam89a, Fbxl16, Fbxo9, Fbxw8, Fcho2, Fgf13, Fgl2, Ficd, Fkbp15, Flnb, Flywch1, Fmnl2, Fmr1, Fnbp1, Fndc3a, Foxk2, Fpgt, Frmd6, Fsd1l, Fubp1, Gaa, Gab2, Galnt15, Gfpt1, Gfra1, Gga3, Gigyf2, Gimap9, Gja3, Glcci1, Glyr1, Gnl3l, Golga1, Golim4, Golph3l, Gpam, Gpat3, Gpatch1, Gpld1, Gpn3, Gpr137c, Grk3, Gtf2h1, Gtf2h2, Gtf3c1, Gtf3c4, Gucy1a1, H13, H2ac18, H2-T23, Haus2, Hdac9, Heatr5b, Herc1, Hey2, Hmgcs2, Homer1, Hs3st5, Hsp90b1, Hspa12a, Hspa4l, Hsph1 (PMID 26251327)
- Hus1, Huwe1, Hycc2, Hyou1, Ibtk, Ifi44, Ifih1, Igdcc4, Igf2bp2, Ighmbp2, Ik, Ikbip, Ikzf5, Ilrun, Immt, Ino80, Inpp4b, Intu, Ipo11, Ipo8, Iqsec1, Irak3, Irf2bp2, Irs1, Isoc1, Itch, Itga7, Itgav, Itgb6, Itih5, Itpr1, Itsn1, Jade1, Jmjd1c, Jmy, Kank1, Kcnip2, Kcnj5, Kdm1b, Kdm3a, Kdm3b, Keap1, Khnyn, Kif1b, Kit, Kitl, Klhdc1, Klhl38, Klhl40, Klhl9, Kmt2c, Kmt5b, Kpna1, Kpna6, Lancl2, Laptm4b, Larp4, Lats1, Ldlrad4, Leo1, Lifr, Lima1, Lmbrd1, Lmbrd2, Lnpep, Lnx2, Lpar1, Lpcat3, Lpgat1, Lpin1, Lpp, Lrp6, Ltbp1, Lysmd3, Maco1, Maea, Maf, Mamld1, Maob, Mapk1, Mapk10, Mapk1ip1l, Mapk9, Mboat2, Mcu, Med14, Mef2a, Mettl17, Mex3c, Slc60a1, Mfsd8, Mia2, Mib1, Mical3, Mier1, Mis12, Mitf, Mkln1, Mks1, Mlec, Mlh3, Mme, Mmrn1, Mob1a, Mon2, Mospd2, Mr1, Mre11a, Mrtfb, Mtcp1, Mtdh, Mtfr1, Mtmr1, Mtmr10, Mtpap, Mtr, Mtus2, Mxd1, Myh11, Myh7, Mylip, Myo18a, Myo1d, Kat7, Naa30, Naaa, Nap1l1, Nbea, Nbeal1, Nbr1, Ncf1, Nck1, Nckap5, Ncoa2, Ncoa6, Ncor1, Ndst1, Necap1, Nedd9, Nemf, Neo1, Nf1, Nf2, Nfe2l1, Nfic, Nfya, Nfyb, Ngly1, Nhsl1, Nin (PMID 26251327)
